mltD
Escherichia coli K-12 MG1655, RegulonDB 14.5

Location: 232597-233955, reverse strand
Promoter sequences: the transcription start is the capital letter

Genes in order:
1. mltD (b0211): membrane-bound lytic murein transglycosylase D

Transcription units:
- mltD; repressed by Nac. Weak evidence.
